A biosynthetic gene cluster
Organism: Streptoalloteichus tenebrarius (NCBI taxon 1933)
Biosynthetic class: saccharide
Locus: AJ579650.1
Annotation: completeness unknown, quality questionable.

Genes, in cluster order
- tbmD (CAE22469.1): putative glycosyltransferase. predicted role: biosynthetic, additional; domains Glycos_transf_1
- tbmC (CAE22470.1): putative dehydrogenase. predicted role: biosynthetic, additional
- tbmA (CAE22471.1): 2-deoxy-scyllo-inosose synthase. predicted role: biosynthetic; domains DOIS, DHQ_synthase
- tbmB (CAE22472.1): putative 2-deoxy-scyllo-inosose aminotransferase. predicted role: biosynthetic; domains DegT_DnrJ_EryC1
- tacA (CAE22473.1): putative carbamoyltransferase. predicted role: biosynthetic, additional; domains Carbam_trans_N
- CAE22474.1: hypothetical protein
- CAE22475.1: hypothetical protein. predicted role: biosynthetic, additional; domain order Aminotran_3
- tbmE (CAE22476.1): putative transport protein
- tacD (CAE22477.1): putative dehydrogenase. predicted role: biosynthetic; domain order PKS_ER
- CAE22478.1: hypothetical protein

References: PMID 14757238

This cluster makes tobramycin (MIBiG BGC0000720).

Compounds
- tobramycin: C18H37N5O9, 467.2591 Da; SMILES C1[C@@H]([C@H]([C@@H]([C@H]([C@@H]1N)O[C@@H]2[C@@H]([C@H]([C@@H]([C@H](O2)CO)O)N)O)O)O[C@@H]3[C@@H](C[C@@H]([C@H](O3)CN)O)N)N; database ids pubchem:36294